Pathway: molybdopterin biosynthesis
Organism: Homo sapiens (Human)

Class: Cofactor biosynthesis

Member: Gephyrin, gene GPHN, UniProt Q9NQX3, EC 2.7.7.75, 2.10.1.1
  molybdopterin + ATP + H(+) => adenylyl-molybdopterin + diphosphate [RHEA:31331] PMID:26613940
  adenylyl-molybdopterin + molybdate => Mo-molybdopterin + AMP + H(+) [RHEA:35047] PMID:22040219, PMID:26613940
  Cofactors: Mg(2+)
  Regulation: Inhibited by copper and tungsten.
  Location: Postsynaptic cell membrane; Lipid-anchor; Cytoplasmic side. Cell membrane; Lipid-anchor; Cytoplasmic side. Cytoplasm, cytosol. Cytoplasm, cytoskeleton. Cell projection, dendrite. Postsynaptic density
  Evidence for the pathway: experimental (PMID:11095995, PMID:22040219, PMID:26613940)
Member: Molybdenum cofactor sulfurase, gene MOCOS, UniProt Q96EN8, EC 2.8.1.9
  Mo-molybdopterin + L-cysteine + AH2 = thio-Mo-molybdopterin + L-alanine + A + H2O [RHEA:42636] PMID:34356852
  Cofactors: pyridoxal 5'-phosphate
  Function: Sulfurates the molybdenum cofactor (PubMed:34356852). Sulfation of molybdenum is essential for xanthine dehydrogenase (XDH) and aldehyde oxidase (ADO) enzymes in which molybdenum cofactor is liganded by 1 oxygen and 1 sulfur atom in active form (PubMed:34356852).
  Evidence for the pathway: experimental (PMID:34356852)
Member: Molybdenum cofactor biosynthesis protein 1, gene MOCS1, UniProt Q9NZB8, EC 4.1.99.22, 4.6.1.17
  GTP + AH2 + S-adenosyl-L-methionine = (8S)-3',8-cyclo-7,8-dihydroguanosine 5'-triphosphate + 5'-deoxyadenosine + L-methionine + A + H(+) [RHEA:49576] PMID:31996372
  GTP + AH2 + S-adenosyl-L-methionine = (8S)-3',8-cyclo-7,8-dihydroguanosine 5'-triphosphate + 5'-deoxyadenosine + L-methionine + A + H(+) [RHEA:49576] PMID:31996372
  GTP + AH2 + S-adenosyl-L-methionine = (8S)-3',8-cyclo-7,8-dihydroguanosine 5'-triphosphate + 5'-deoxyadenosine + L-methionine + A + H(+) [RHEA:49576] PMID:31996372
  (8S)-3',8-cyclo-7,8-dihydroguanosine 5'-triphosphate = cyclic pyranopterin phosphate + diphosphate [RHEA:49580] PMID:23627491, PMID:29368224
  Cofactors: [4Fe-4S] cluster
  Location: [Isoform MOCS1A]: Mitochondrion matrix. [Isoform MOCS1B]: Mitochondrion matrix. [Isoform 9]: Mitochondrion matrix. [Isoform 2]: Cytoplasm, cytosol. [Isoform 3]: Cytoplasm. [Isoform 8]: Mitochondrion matrix
  Function: Isoform MOCS1A and isoform MOCS1B probably form a complex that catalyzes the conversion of 5'-GTP to cyclic pyranopterin monophosphate (cPMP) (PubMed:11891227, PubMed:23627491, PubMed:29368224, PubMed:31996372). MOCS1A catalyzes the cyclization of GTP to (8S)-3',8-cyclo-7,8-dihydroguanosine 5'-triphosphate and MOCS1B catalyzes the subsequent conversion of (8S)-3',8-cyclo-7,8-dihydroguanosine 5'-triphosphate to cPMP (PubMed:11891227, PubMed:23627491, PubMed:29368224, PubMed:31996372).
  Function: [Isoform 9]: Has very weak catalytic activity.
  Evidence for the pathway: curator inference
Member: Molybdopterin synthase sulfur carrier subunit, gene MOCS2, UniProt O96033
  Location: Cytoplasm, cytosol. Nucleus
  Function: Acts as a sulfur carrier required for molybdopterin biosynthesis (PubMed:22453920). Component of the molybdopterin synthase complex that catalyzes the conversion of precursor Z into molybdopterin by mediating the incorporation of 2 sulfur atoms into precursor Z to generate a dithiolene group. In the complex, serves as sulfur donor by being thiocarboxylated (-COSH) at its C-terminus by MOCS3 (PubMed:25709896, PubMed:12732628, PubMed:22453920). After interaction with MOCS2B, the sulfur is then transferred to precursor Z to form molybdopterin (PubMed:22453920).
  Evidence for the pathway: by sequence model
Member: Molybdopterin synthase catalytic subunit, gene MOCS2, UniProt O96007, EC 2.8.1.12
  2 [molybdopterin-synthase sulfur-carrier protein]-C-terminal-Gly-aminoethanethioate + cyclic pyranopterin phosphate + H2O => molybdopterin + 2 [molybdopterin-synthase sulfur-carrier protein]-C-terminal Gly-Gly + 2 H(+) [RHEA:26333] PMID:12732628, PMID:15073332, PMID:25709896
  Location: Cytoplasm, cytosol. Nucleus
  Evidence for the pathway: by sequence model
Member: Adenylyltransferase and sulfurtransferase MOCS3, gene MOCS3, UniProt O95396, EC 2.7.7.80, 2.8.1.11
  [molybdopterin-synthase sulfur-carrier protein]-C-terminal Gly-Gly + ATP + H(+) = [molybdopterin-synthase sulfur-carrier protein]-C-terminal Gly-Gly-AMP + diphosphate [RHEA:43616] PMID:15073332, PMID:17459099, PMID:18650437, PMID:22453920
  [molybdopterin-synthase sulfur-carrier protein]-C-terminal Gly-Gly-AMP + S-sulfanyl-L-cysteinyl-[cysteine desulfurase] + AH2 = [molybdopterin-synthase sulfur-carrier protein]-C-terminal-Gly-aminoethanethioate + L-cysteinyl-[cysteine desulfurase] + A + AMP + 2 H(+) [RHEA:48612] PMID:15073332, PMID:17459099, PMID:18650437, PMID:22453920
  Cofactors: Zn(2+)
  Location: Cytoplasm, cytosol
  Function: Plays a central role in 2-thiolation of mcm(5)S(2)U at tRNA wobble positions of cytosolic tRNA(Lys), tRNA(Glu) and tRNA(Gln) (PubMed:19017811, PubMed:22453920, PubMed:30817134). Also essential during biosynthesis of the molybdenum cofactor (PubMed:15073332, PubMed:22453920, PubMed:30817134). Acts by mediating the C-terminal thiocarboxylation of sulfur carriers URM1 and MOCS2A (PubMed:15073332, PubMed:19017811, PubMed:22453920). Its N-terminus first activates URM1 and MOCS2A as acyl-adenylates (-COAMP), then the persulfide sulfur on the catalytic cysteine is transferred to URM1 and MOCS2A to form thiocarboxylation (-COSH) of their C-terminus (PubMed:19017811, PubMed:22453920). The reaction probably involves hydrogen sulfide that is generated from the persulfide intermediate and that acts as a nucleophile towards URM1 and MOCS2A (PubMed:15073332, PubMed:22453920). Subsequently, a transient disulfide bond is formed (PubMed:15073332, PubMed:22453920). Does not use thiosulfate as sulfur donor; NFS1 acting as a sulfur donor for thiocarboxylation reactions (PubMed:18650437, PubMed:22453920).
  Evidence for the pathway: by sequence model
